# Alteplase Action Pathway... (PW124044)

Organism: Homo sapiens
Category: Drug Action

## Summary
Alteplase is fibrinolytic drug that functions as a recombinant tissue plasminogen activator. It is administered intravenously and used to treat conditions caused by arterial blood clots such as acute ischemic stroke, acute myocardial infarction, acute massive pulmonary embolism and blocked central venous access devices. It targets plasminogen in blood vessels where these clots occur. The clotting process consists of two pathways, intrinsic and extrinsic, which converge to create stable fibrin which traps platelets and forms a hemostatic plug. The intrinsic pathway is activated by trauma inside the vasculature system, when there is exposed endothelial collagen. Endothelial collagen only becomes exposed when there is damage. The pathway starts with plasma kallikrein activating factor XII. The activated factor XIIa activates factor XI. Factor IX is then activated by factor XIa. Thrombin activates factor VIII and a Calicum-phospholipid-XIIa-VIIIa complex forms. This complex then activates factor X, the merging point of the two pathways. The extrinsic pathway is activated when external trauma causes blood to escape the vasculature system. Activation occurs through tissue factor released by endothelial cells after external damage. The tissue factor is a cellular receptor for factor VII. In the presence of calcium, the active site transitions and a TF-VIIa complex is formed. This complex aids in activation of factors IX and X. Factor V is activated by thrombin in the presence of calcium, then the activated factor Xa, in the presence of phospholipid, calcium and factor Va can convert prothrombin to thrombin. The extrinsic pathway occurs first, producing a small amount of thrombin, which then acts as a positive feedback on several components to increase the thrombin production. Thrombin converts fibrinogen to a loose, unstable fibrin and also activates factor XIII. Factors XIIIa strengthens the fibrin-fibrin and forms a stable, mesh fibrin which is essential for clot formation. The blood clot can be broken down by the enzyme plasmin. Plasmin is formed from plasminogen by tissue plasminogen activator. Alteplase acts as a tissue plasminogen activator. It binds to clots with fibrin where it causes hydrolysis of the arginine-valine bond in plasminogen, aiding its conversion to plasmin. The plasmin degrades the stable fibrin and causes lysis of the clot. The activity of alteplase depends on the presence of fibrin. Only small amounts of plasmin is formed from plasminogen when there is no fibrin. Alteplase in the presence of fibrin obtains a higher affinity for plasminogen, thus leading to its increased activity. Alteplase undergoes hepatic metabolism and is excreted in urine. Adverse effects such as bleeding, nausea, vomiting, anaphylaxis, fever and angioedema can occur from the use of alteplase.

## Proteins
Plasma kallikrein (KLKB1, P03952); Coagulation factor XII (F12, P00748); Collagen alpha-1(I) chain (COL1A1, P02452); Coagulation factor VII (F7, P08709); Tissue factor (F3, P13726); Coagulation factor XIII A chain (F13A1, P00488); Coagulation factor XIII B chain (F13B, P05160); Coagulation factor XI (F11, P03951); Coagulation factor IX (F9, P00740); Prothrombin (F2, P00734); Coagulation factor VIII (F8, P00451); Coagulation factor V (F5, P12259); Coagulation factor X (F10, P00742); Fibrinogen alpha chain (FGA, P02671); Fibrinogen beta chain (FGB, P02675); Fibrinogen gamma chain (FGG, P02679); Tissue-type plasminogen activator (PLAT, P00750); Plasminogen (PLG, P00747)

## Compounds and other labels in the diagram
Calcium; Cortexolone